Acetaminophen
Danio rerio, Comparative Toxicogenomics Database, MeSH D000082

Acetaminophen affects the expression of mRNA:
- aacs, abca1a, abcb5, abcb6a, abcb9, abcc12, abcc2, abcc4, abhd4, acacb, acbd3, acbd7, acp6, acsf3, acsl1b, acsl6, acss2, adck2, adck5, adgrd2, adipor2, adpgk, adrb2b, afmid, afp4, agpat4, agpat5, agtrap, ak4, alas1, aldh9a1a.1, aldoca, amdhd2, angptl4, ank1a, ankrd1b, ano9a, aox5, ap3s2, apoa4b.3, arhgap29b, arhgef9a, asb13a.2, ascl1a, asic4b, aspa, atad5a, atf3, atf5b, atg4b, atosa, atp1a3a, atp2a2a, atp2a2b, atp5f1d, atp6v1ab, atp6v1b2a, atp8b2, avpr1ab, b3galnt2, b9d1, bach1b, bach1a, bbox1, bcl6b, bco2a, bicd2b, blf, bloc1s6, bmi1a, brf1a, BTBD2, bzw1b, c1ql3a, c1ql3b, ca4a, cacfd1, cad, camk1ga, camk2a, camkk1b, cavin4b, cax2, ccdc32, ccni2, ccs, cd36, cdc14b, cdc42se2, cdkn1ca, cdyl, cebp1, cebpd, cep20, cfap74, chrne, chst3a, ckmt2b, cldn7a, clul1, cmasa, cmbl, cox5aa, cox7a2a, cplane2, creg2, crfb15, crip1, crispld1a, crlf3, cspg5b, ctsbb, ctsl.1, ctu2, cubn, cuedc2, cyp1b1, cyp24a1, cyp26c1, cyp2aa11, cyp2aa12, cyp2aa3, cyp2ae1, cyp2k19, cyp2k20, cyp2k21, cyp4v2b, daam1b, dbnlb, dcun1d4, desi1a, dhdh.1, dhx32a, dipk1c, dis3, dmac2l, dpp3, dpysl4, dtx3, dusp22b, dvl2, e2f8, ebi3, eef1db, eef2kmt, ehbp1l1b, eif2b4, eif4e2, eif4ebp3l, elmod3 (PMID 25064622)
- elnb, elovl4b, eno3, epc2, epg5, ercc4, etfdh, ethe1, ets2, etv5b, exo5, ezh1, f13a1b, fabp1b.1, fabp4a, farsb, fastkd5, FAT1, fcf1, fkbp1ab, fkbp5, flcn, flot2b, flvcr2b, fntb, FOLR1, fosl2, fth1a, fxr2, g6pc3, g6pd, gadd45aa, gadd45ba, galns, gapdh, gata2a, gbp, gck, gclc, gclm, gdf11, gemin8, GFRA2, ggctb, ggps1, gins1, gja9b, glb1l, gls2a, gmds, gnat1, gpat3, gpc2, gpr107, gpr137c, gpr39, gpx1a, grb7, gsdmeb, gsr, gss, gsto1, gstp1.2, gstt1b, qtman, gtf2h3, gtpbp1, gtpbp2b, gtsf1, guca1d, h1-10, hebp2, hecw2a, hemk1, hexa, heyl, higd1a, hipk3a, hist2h2l, hivep1, hmgb1a, hmgcra, hps1, hpxa, hsd17b2, hspb3, hspb6, hspb9, htatip2, ical1, igfbp1a, igfbp1b, igfn1.3, inaa, itln3, itpk1a, itpr1a, jupb, kcnk15, kctd9a, keap1a, keap1b, kifc3, klf1, klf11a, klf9, klhl24b, klhl38b, knl1, krt17, l3mbtl3, lamtor2, ldah, ldlrap1a, lepr, lgals2b, lgals9l1, loxl1, lpar2b, lrrc30a, lrrc8db, lsp1a, lypd6, lyplal1, lztfl1, maff, mag, man2b2, maoa, mapk4, mat2b, mbpa, mbpb, mc5ra, mcl1a, mcl1b, mdp1, meox2a, mep1a.1, mep1a.2, mep1ba, slc75a1, mfsd11, mfsd12a, mfsd6b, mgaa, mhc1laa, mhc1zba, mif, mov10b.1 (PMID 25064622)
- mpz, ms4a17a.8, msh3, mt2, mtfr1, mthfs, mthfsd, mxra7, mybpc2a, mybpha, myl10, mylipb, naalad2, nampt1, napaa, nbn, ncana, ndufa7, nelfe, nes, nfe2l1a, nfil3-6, nfkbiab, nherf4a, ninj1, nme7, notum1b, npc1l1, npffr2a, nphp4, nprl3, npvf, nr1d1, nr1d2a, nr2e1, nrap, nrd1b, nsfb, ntsr1, nuak1a, nufip1, nupr1b, oat, oaz2b, odc1, oga, or64b4, osbpl7, osgn1, pabir2, pabpc1b, palld, pcgf5a, pck1, pcp4l1, pcyt1ab, pcyt1ba, pde6a, PDILT, pdk2a, pdk4, pdlim7, per1a, pex12, pfkfb3, pfkfb4b, pfkma, pfkmb, pgd, phf1, phf20a, phip, phka2, phkg1a, phkg1b, phlda2, phldb3, pi4k2b, pik3r3a, pip5k1bb, pir, zgc:112023, pld1b, plekhm1, plp1b, pnp4b, ppm1lb, ppm1na, ppp1r15b, ppp1r3db, prdx1, prelid3b, prkcsh, proser3, prps1b, prss16, prtga, ptger2a, pth1r, ptrh1, pvalb8, pyroxd2, rab30, rab31, rab43, rab4a, rad17, ralaa, ramp2, rap1gap2a, rasgef1ba, rbp2b, rbp3, rcan1a, rcor1, rdh12l, rereb, retreg1, rgs7bpb, rgs8, rhcgl1, rhno1, rho, rhobtb2b, rhol, riok3, rnaseh2a, rnf150b, rnf152, rnf183, robo4, rom1b, rrm2, rs1a, rspry1, rtca, rtcb, rtn2b, rtn4b, rtn4rl2a, rtn4rl2b, saga, sagb, saraf, scg2a, scg2b, scg5, sdad1, sdhda, selenom (PMID 25064622)
- sesn2, sfxn5b, shisa9a, sid4, six4a, slc12a3, slc13a2, slc16a6b, slc1a8b, slc1a9, slc22a2, slc22a7a, slc25a15b, slc25a38a, slc25a45, slc26a3.2, slc26a5, SLC27A3, slc2a11b, slc2a11l, slc2a15b, slc2a9l2, slc60a1b, slc6a18, slc6a19a.1, slc6a20, SLX1A, smyd2a, snapc5, snrnp25, sntg2, socs1a, socs2, soul5l, sox13, sox19b, spdl1, specc1lb, spon1a, sqstm1, srgn, ss18l2, st8sia2, stac3, stc1l, stk24a, stoml3a, sulf2a, sumf1, syk, synm, syt13, tcra-v54, tfr2, tifa, TLDC2, tlk2, tmeff1a, tmem108, tmem116, tmem231, tmem237b, tmem68, tmprss13a, tp53inp1, tpmt.2, traf5, trafd1, trib3, trim25l, trip6, trmt44, trpm4a, trpm6, trpv6, tsc22d3, tspan13b, tspan34a, tstd1, ttc23, tti1, ttl, ttll10, ttll11, tubb1, txlnbb, txna, txndc16, txnrd3, tyk2, ubc, ube2t, ucp1, ucp2, ugt2a4, ugt2b1, ugt5a1, ugt5a2, ulk2, vegfab, vgf, vipas39, vps41, wee1, wwc3, xgb, xirp2a, zbtb2a, zfand2a, zfand5a, zfand5b, znf217 (PMID 25064622)
- erbb2, esr1, esr2a, esr2b, ptger4b (PMID 36167911)

Acetaminophen results in decreased expression of mRNA:
- casp3a, cp, cyp2k19, gc, tfa (PMID 26946349)
- pklr, tcap (PMID 25064622)
- fabp10a (PMID 25663337)

Acetaminophen results in increased expression of mRNA:
- cyp19a1b (PMID 25064622)
- gper1 (PMID 36167911)
- gsr (PMID 28069987)
- tp53 (PMID 26946349)

Acetaminophen results in decreased expression of protein:
- vtg1, zp2.3 (PMID 36167911)

Effects on cell and tissue processes:
- Acetaminophen results in increased apoptotic process, in Testis, Spermatozoa (PMID 36167911)
- Acetaminophen results in increased apoptotic process, in Testis, Spermatids (PMID 36167911)
- Acetaminophen results in decreased cell population proliferation, in Testis (PMID 36167911)
- Acetaminophen affects embryonic organ development, in Embryo, Nonmammalian, Spine (PMID 25663337)
- Acetaminophen affects estrogen metabolic process, in Testis (PMID 36167911)
- Acetaminophen affects estrogen metabolic process, in Ovary (PMID 36167911)
- [Acetaminophen affects estrogen metabolic process] which results in increased abundance of Estradiol, in Ovary (PMID 36167911)
- [Acetaminophen affects estrogen metabolic process] which results in increased abundance of Estradiol, in Testis (PMID 36167911)
- Acetaminophen results in decreased fertilization, in Ovum (PMID 36167911)
- [Acetaminophen results in decreased parturition] which results in decreased fertilization (PMID 36167911)
- Acetaminophen affects glutathione metabolic process, in Liver (PMID 27485346)
- [Acetaminophen affects glutathione metabolic process] which results in decreased abundance of Glutathione, in Liver (PMID 27485346)
- Acetaminophen results in increased ovarian follicle atresia, in Ovarian Follicle (PMID 36167911)
- Acetaminophen results in decreased ovarian follicle development, in Ovary (PMID 36167911)
- Acetaminophen results in decreased parturition (PMID 36167911)
- Acetaminophen affects prostaglandin metabolic process, in Ovary (PMID 36167911)
- Acetaminophen affects prostaglandin metabolic process, in Testis (PMID 36167911)
- [Acetaminophen affects prostaglandin metabolic process] which results in decreased abundance of Dinoprostone, in Ovary (PMID 36167911)
- [Acetaminophen affects prostaglandin metabolic process] which results in decreased abundance of Dinoprostone, in Testis (PMID 36167911)
- Acetaminophen affects spermatogenesis, in Ovarian Follicle (PMID 36167911)
- Acetaminophen results in decreased sperm motility, in Spermatozoa (PMID 36167911)
- Acetaminophen affects testosterone biosynthetic process, in Testis (PMID 36167911)
- [Acetaminophen affects testosterone biosynthetic process] which results in decreased abundance of 11-ketotestosterone, in Testis (PMID 36167911)
